Nifedipine
Canis lupus familiaris, Comparative Toxicogenomics Database, MeSH D009543

Effects on cell and tissue processes:
- Nifedipine affects cardiac muscle contraction, in Heart (PMID 2441155)
- Nifedipine promotes the reaction [Norepinephrine results in increased cardiac muscle contraction], in Heart (PMID 3791353)
- Nifedipine results in increased cardiac muscle contraction, in Heart (PMID 3791353)
- Nifedipine inhibits the reaction [[Naproxen affects cellular calcium ion homeostasis] which results in increased abundance of Calcium], in Madin Darby Canine Kidney Cells (PMID 25636639)
- Nifedipine results in increased positive regulation of urine volume, in Kidney, Urine (PMID 3114678)
- Nifedipine inhibits the reaction [FPL 64176 results in increased regulation of blood pressure], in Blood Vessels (PMID 7685384)
- Nifedipine inhibits the reaction [Norepinephrine results in increased regulation of blood pressure], in Blood Vessels (PMID 3791353)
- Nifedipine promotes the reaction [15-Hydroxy-11 alpha,9 alpha-(epoxymethano)prosta-5,13-dienoic Acid results in increased regulation of blood pressure], in Lung, Blood Vessels (PMID 11334556)
- Nifedipine promotes the reaction [Halothane results in decreased regulation of blood pressure], in Cardiovascular System (PMID 7888518)
- Nifedipine results in decreased regulation of blood pressure, in Arteries (PMID 1823758, 2331055)
- Nifedipine results in decreased regulation of blood pressure, in Blood Vessels (PMID 1928882, 2441155, 3500100)
- Nifedipine inhibits the reaction [bisphenol A affects regulation of cytosolic calcium ion concentration], in Madin Darby Canine Kidney Cells (PMID 21770746)
- [Atropine co-treated with Propranolol] inhibits the reaction [Nifedipine results in increased regulation of heart rate], in Heart (PMID 6831652)
- Nifedipine results in decreased regulation of heart rate, in Heart (PMID 6831652)
- Nifedipine results in decreased regulation of heart rate, in Blood Vessels (PMID 3500100)
- Nifedipine results in increased regulation of heart rate, in Heart (PMID 1928882, 2441155, 3500100)
- Nifedipine inhibits the reaction [Dinoprost results in increased vasoconstriction], in Lung, Blood Vessels (PMID 6571766)
- Nifedipine inhibits the reaction [Potassium Chloride results in increased vasoconstriction], in Coronary Vessels (PMID 6831652)
- Nifedipine results in decreased vasoconstriction, in Heart, Blood Vessels (PMID 2429111)
- Nifedipine results in decreased vasoconstriction, in Blood Vessels (PMID 6202961)
- Nifedipine results in increased vasodilation, in Blood Vessels (PMID 1823758, 2331055, 2441155)
- Nifedipine results in increased vasodilation, in Coronary Vessels (PMID 10645928, 6831652)
